Niacinamide
Gallus gallus, Comparative Toxicogenomics Database, MeSH D009536

Niacinamide results in increased stability of protein:
- PPARGC1A (PMID 20876576)

Interactions in context:
- Niacinamide inhibits the reaction [Tetrachlorodibenzodioxin results in increased expression of CYP1A1 mRNA] (PMID 20876576)
- Niacinamide inhibits the reaction [Tetrachlorodibenzodioxin results in increased expression of CYP1A1 protein] (PMID 20876576)
- Niacinamide inhibits the reaction [Tetrachlorodibenzodioxin results in increased expression of CYP1A5 mRNA] (PMID 20876576)
- Niacinamide inhibits the reaction [Tetrachlorodibenzodioxin results in increased expression of CYP1A5 protein] (PMID 20876576)
- Niacinamide inhibits the reaction [Tetrachlorodibenzodioxin results in increased acetylation of and results in decreased expression of PPARGC1A protein] (PMID 20876576)
- Niacinamide inhibits the reaction [beta-Naphthoflavone results in decreased expression of and results in decreased activity of SIRT6 protein] (PMID 28536482)
- Niacinamide inhibits the reaction [Tetrachlorodibenzodioxin results in increased expression of TIPARP mRNA] (PMID 20876576)

Effects on cell and tissue processes:
- Niacinamide inhibits the reaction [Tetrachlorodibenzodioxin results in increased cellular senescence], in Embryo, Nonmammalian, Thymus Gland, Epithelial Cells (PMID 28536482)
- Niacinamide inhibits the reaction [[Tetrachlorodibenzodioxin results in increased expression of and results in increased activity of SIRT6 protein] which results in increased histone H3-K56 acetylation], in Embryo, Nonmammalian, Liver (PMID 28536482)
- Niacinamide inhibits the reaction [[Tetrachlorodibenzodioxin results in increased expression of and results in increased activity of SIRT6 protein] which results in increased histone H3-K56 acetylation], in Embryo, Nonmammalian, Thymus Gland (PMID 28536482)
- Niacinamide inhibits the reaction [Tetrachlorodibenzodioxin results in increased histone H3-K56 acetylation], in Embryo, Nonmammalian, Liver (PMID 28536482)
- Niacinamide inhibits the reaction [Tetrachlorodibenzodioxin results in increased histone H3-K56 acetylation], in Embryo, Nonmammalian, Thymus Gland (PMID 28536482)
- Niacinamide inhibits the reaction [[Tetrachlorodibenzodioxin results in increased expression of and results in increased activity of SIRT6 protein] which results in increased histone H3-K9 acetylation], in Embryo, Nonmammalian, Liver (PMID 28536482)
- Niacinamide inhibits the reaction [[Tetrachlorodibenzodioxin results in increased expression of and results in increased activity of SIRT6 protein] which results in increased histone H3-K9 acetylation], in Embryo, Nonmammalian, Thymus Gland (PMID 28536482)
- Niacinamide inhibits the reaction [Tetrachlorodibenzodioxin results in increased histone H3-K9 acetylation], in Embryo, Nonmammalian, Liver (PMID 28536482)
- Niacinamide inhibits the reaction [Tetrachlorodibenzodioxin results in increased histone H3-K9 acetylation], in Embryo, Nonmammalian, Thymus Gland (PMID 28536482)
- Niacinamide inhibits the reaction [Tetrachlorodibenzodioxin results in increased lipid droplet formation], in Embryo, Nonmammalian, Liver (PMID 28536482)
- Niacinamide inhibits the reaction [Tetrachlorodibenzodioxin results in decreased NAD biosynthetic process], in Embryo, Nonmammalian, Thymus Gland (PMID 28536482)
- Niacinamide inhibits the reaction [Tetrachlorodibenzodioxin results in decreased thymus development], in Embryo, Nonmammalian, Thymus Gland (PMID 28536482)
- Niacinamide inhibits the reaction [Tetrachlorodibenzodioxin results in increased triglyceride biosynthetic process], in Embryo, Nonmammalian, Liver (PMID 28536482)
